Protein complexes predicted from mass spectrometry experiments, hu.MAP 3.0, confidence level 3 of 6 (1 is the highest)
Organism: Homo sapiens

Complex 08961.1: CEBPB, ATF4, CEBPG
Complex 08962.1: NUP35, SENP2
Complex 08963.1: KIF1C, THOC5, CCDC9B, C19orf47, THOC1
Complex 08964.1: ACSM1, SLC22A16
Complex 08965.1: TESPA1, COL3A1, KLF15
Complex 08966.1: TIMM23, SLC16A1
Complex 08967.1: CRP, ST8SIA6, CHST3, C1GALT1
Complex 08968.1: GYPB, EIF2B1, BZW1, NOP9, IPO9, EIF2B3, EIF2B4
Complex 08969.1: ERC2, MFAP4, LOXL1, RTN4RL2
Complex 08970.1: SAFB2, SAFB, CAPN13
Complex 08971.1: MX1, CHI3L2, RMP24
Complex 08972.1: APBA3, NFX1, RAPGEF6, SCLY, AZI2
Complex 08973.1: BANF1, HDGF, HDGFL2, FKBP11
Complex 08974.1: TOR1B, B4GALT5, MMP10, CLU, ADGRG6, GPAM
Complex 08975.1: PLOD1, C1QTNF6
Complex 08976.1: LRRC52, TSPAN14
Complex 08977.1: NIPSNAP2, SQSTM1, NIPSNAP1
Complex 08978.1: RAB2A, FAM114A1, RAB2B, UPF2
Complex 08979.1: SLC17A2, ABCD4, KCNT2, ABCB9, ANO10, RHBDD3
Complex 08980.1: PRMT5, GEMIN2, LSM1, PRPF4, SART1, PRPF3, PPIH, HTATSF1, WBP4, SNRNP200, PRPF6, SNUPN, CD2BP2, LSM8, ECD, SNRPB2, SNRPA, SNRPC, SNRPA1, SNRPB, COIL, CLNS1A, SNU13, GEMIN4, SNRPE, SNRPF, SNRPG, LSM3, LSM6, SNRPD1, SNRPD2, SNRPD3, SNRPN, LSM11, TXNL4A, SF3A3, IK, SART3, EFTUD2, SF3B3, SF3B4, SF3A2, SF3A1, ZRSR2, SNRNP35, Q16637, USP39, EAPP, SNRNP48, PRPF8, DDX46, PHF5A, PATL1, CENATAC, DDX42, CMTR2, ZGPAT, PDCD7, GPATCH11, ZNF511, GEMIN5, SNRNP27, PRPF31, GEMIN6, LSM10, TMCO6, SNRNP40, CCDC97, TOE1, RSRC1, RNPC3, TGS1, WDR77, RIOK1, RBM42, DDX23, SNRNP25, SF3B5, SLC4A1AP, TUT1, GEMIN7, PRKRIP1, GEMIN8, AKAP7, NCDN, TFIP11, ZMAT5, DDX20, LSM7, AAR2, LSM2, SF3B6, STRAP, LSM5, LSM4, PAXBP1, TSSC4
Complex 08981.1: TUBB4B, CDC42EP1
Complex 08982.1: F10, ADGRA3, TMEM158, SEMA4D, ATF6B, P4HTM, IGSF9, BTNL2
Complex 08983.1: PEX10, PEX11B, ADH7, MTCL3, SLC25A31, OSTC, SCN3B
Complex 08984.1: NOS2, CEP112
Complex 08985.1: INTS5, INTS4, INTS9, INTS6
Complex 08986.1: B4GALNT4, PILRA
Complex 08987.1: ZNF746, ZNF783, ZNF398, ZNF282
Complex 08988.1: OR6C70, APOL1, KLK10, PGLYRP1, DYSF, RAB3D, APOC1, ITGB2, CFI, PTPRC, ITGAM, SCGB1A1, NCF2, CAMP, FERMT3, DNAAF19, PADI2
Complex 08989.1: EIF6, ZNF800
Complex 08990.1: BLTP3B, DYNC1I1, DYNLL1, MORC3, KANK1, FAM117B, ZNF710, DYNLL2, ZNF608
Complex 08991.1: RHOD, DIAPH2, C1orf198, DAAM1
Complex 08992.1: OXT, VHL, KIRREL2
Complex 08993.1: ORC5, SARS2, LRWD1
Complex 08994.1: POR, CLCN4, DCAKD, ABCA3, ABCB9, TMEM9B, ARFGEF1
Complex 08995.1: SLC35F1, TMEM169, FICD
Complex 08996.1: SLC25A16, SSTR5, TBC1D8B, LRRC25
Complex 08997.1: GOLIM4, ABCD1, ATP2C1, PIP4P1, MMGT1, PIEZO1, MBOAT7, TMUB1, OSBPL8, LNPK, FAM8A1
Complex 08998.1: PFDN1, TYMS, MARCHF9, MTFR1L
Complex 08999.1: PRPH2, AQP2, CPNE9
Complex 09000.1: ATE1, GAST, QKI
